Curated chemical-gene interactions, Comparative Toxicogenomics Database
Organism: Rattus norvegicus

The compound results in decreased expression of mRNA:
- Btc, Inhba, Ins1, Slc2a2 (PMID 29473434)

Interactions in context:
- the compound results in decreased expression of and results in decreased secretion of BTC protein (PMID 29473434)
- COMT protein results in increased methylation of the compound (PMID 11160877)
- [the compound co-treated with Glucose] results in increased secretion of INS1 protein (PMID 29473434)
- the compound inhibits the reaction [Streptozocin results in decreased expression of NGF protein] (PMID 8195800)

Effects on cell and tissue processes:
- the compound results in decreased cellular metabolic process, in Pancreas, Cell Line, Transformed (PMID 29473434)

Compound: 4-methylcatechol (MeSH C018599)
